Relations of Homo sapiens CARD11 in Comparative Toxicogenomics Database, through Pathway Commons
Pathway Commons computed the links between genes from records about chemicals. Many just mean that two genes share a chemical or a treatment in the cited papers.

CARD11 has its state changed by CXCL8 [PMID 25435355, 28238931]; HSPA1A [PMID 25435355, 31730894].
CARD11 is affected by (+)-catechin [PMID 24763279]; 2,3,7,8-tetrachlorodibenzodioxine [PMID 29704546]; 4,4'-sulfonyldiphenol [PMID 31601247]; Aflatoxin B2 alpha [PMID 30157460]; CGP 52608 [PMID 28238834]; CH-223191 [PMID 29704546]; S-(1,2-dichlorovinyl)-L-cysteine [PMID 35811015]; aflatoxin B1 [PMID 30157460]; beauvericin [PMID 29203277]; benzo[a]pyrene [PMID 25435355, 27901495, 30157460, 32234424]; benzo[e]pyrene [PMID 30157460]; cobalt dichloride [PMID 19320972]; ethylparaben [PMID 37690743]; fulvestrant [PMID 31601247]; lipopolysaccharide [PMID 35811015]; methapyrilene [PMID 30157460]; methylarsonous acid [PMID 22108045]; perfluorohexanesulfonic acid [PMID 25812627]; perfluorononanoic acid [PMID 25812627]; perfluorooctane-1-sulfonic acid [PMID 25812627]; perfluorooctanoic acid [PMID 25812627]; potassium chromate [PMID 22714537].
CARD11 is in a complex with RORA.